NFIB (nuclear factor I/B)
Signalling relations curated in SPIKE. Organism: Homo sapiens.

Upstream: MIR21 inhibits (-) NFIB [Fujita 2008, PMID 18384814]
Downstream: NFIB inhibits (-) MIR21 by transcription regulation [Fujita 2008, PMID 18384814]
Interacts with: NFIC (IP) [PMID 9099724, 16189514]; NFIX [PMID 9099724]